Organism: Homo sapiens
Source: CollecTRI2
Regulator class: DNA-binding transcription factor
Content: signed links from curated resources and from text mining of abstracts (ExTRI2); counts in brackets are statements of an increase or a decrease

Activated targets (19):
- IL2 (interleukin 2): ExTRI2, CytReg (2 up, 0 down); PMID 11737266
- IL10 (interleukin 10): CytReg; PMID 25567680
- TNF (tumor necrosis factor): ExTRI2, CytReg (2 up, 0 down); PMID 25567680, 24247732
- NFE2 (nuclear factor, erythroid 2): ExTRI2; PMID 9009092
- HMOX1 (heme oxygenase 1): ExTRI2, NTNU Curated (5 up, 5 down); PMID 12356737, 22107958, 23737527, 21362551, 14747657, 16487038, 29669436, 34246709 and 1 more
- IL4 (interleukin 4): ExTRI2, CytReg (2 up, 0 down); PMID 11737266
- NFE2L2 (NFE2 like bZIP transcription factor 2): ExTRI2; PMID 25408701
- GSR (glutathione-disulfide reductase): ExTRI2; PMID 22781654
- TP53 (tumor protein p53): ExTRI2; PMID 12149651
- IL12B (interleukin 12B): CytReg (2 up, 0 down); PMID 25567680
- GSTP1 (glutathione S-transferase pi 1): ExTRI2 (4 up, 0 down); PMID 14960151, 16407263, 17083329, 17434454
- GPNMB (glycoprotein nmb): ExTRI2; PMID 28400538
- SOD1 (superoxide dismutase 1): ExTRI2; PMID 34246709, 22781654
- CXCL8 (C-X-C motif chemokine ligand 8): CytReg (2 up, 0 down); PMID 25567680
- NQO1 (NAD(P)H quinone dehydrogenase 1): ExTRI2, HTRI, TRRUST, DoRothEA_A (3 up, 5 down); PMID 11013233, 12149651, 22781654, 16135796, 12816537
- EPHA5 (EPH receptor A5): ExTRI2; PMID 36092713
- DLD (dihydrolipoamide dehydrogenase): ExTRI2; PMID 10559251
- NMB (neuromedin B): ExTRI2; PMID 28400538
- HDC (histidine decarboxylase): ExTRI2; PMID 8910469

Repressed targets (6):
- PRDM1 (PR/SET domain 1): ExTRI2, NTNU Curated; PMID 17046816, 18256039
- IRF8 (interferon regulatory factor 8): ExTRI2 (0 up, 3 down); PMID 32534063
- PXDN (peroxidasin): ExTRI2; PMID 36092713
- MYC (MYC proto-oncogene, bHLH transcription factor): ExTRI2; PMID 17287852
- IGHD (immunoglobulin heavy constant delta): ExTRI2; PMID 9755173
- IL6 (interleukin 6): CytReg (1 up, 1 down); PMID 25567680

Targets with no sign in the literature, given a positive sign by the database's default rules (11):
- BACH1 (BTB domain and CNC homolog 1): ExTRI2; PMID 35844237
- CAT (catalase): ExTRI2; PMID 34246709
- CLOCK (clock circadian regulator): ExTRI2; PMID 35844237
- E2F6 (E2F transcription factor 6): ExTRI2; PMID 35844237
- GPX1 (glutathione peroxidase 1): ExTRI2; PMID 34246709
- HBB (hemoglobin subunit beta): ExTRI2; PMID 10620011, 11108028
- HIF1A (hypoxia inducible factor 1 subunit alpha): ExTRI2; PMID 35844237
- HPGDS (hematopoietic prostaglandin D synthase): ExTRI2; PMID 14960151
- PER2 (period circadian regulator 2): ExTRI2; PMID 35844237
- SDCBP (syndecan binding protein): ExTRI2; PMID 20233453
- WNT10B (Wnt family member 10B): ExTRI2; PMID 29133280

Regulator: MAFK (MAF bZIP transcription factor K)
